CoA + ATP + Succinic acid = Succinyl-CoA + ADP + Orthophosphate ( Citrate cycle )

Organism: Homo sapiens
Source: INOH (Pathway Commons 12) MI0022075

Steps:

Reaction 1: Ligation
Reaction: ATP + Succinic acid + CoA <=> Succinyl-CoA + Orthophosphate + ADP
Location: cell
Enzyme or catalyst: SUCLA2
Where:
  CoA = coenzyme A
Follows, from another pathway: Succinyl-CoA + Dihydro-lipoamide = CoA + S-Succinyl-dihydro-lipoamide ( Citrate cycle ); Succinic acid + Ubiquinone = Fumaric acid + Ubiquinol ( Citrate cycle )

Members (1): SUCLA2